MNXR205671: reaction in the MetaNetX namespace

Reaction: Dolichol phosphate, human uterine homolog + (GlcNAc)2 (Man)8 (PP-Dol)1 = (GlcNAc)2 (Man)7 (PP-Dol)1 + Dolichyl phosphate D-mannose
Not balanced or not checked.
Compounds:
- Dolichol phosphate, human uterine homolog (MNXM1107956; biggM:dolp_U), C25H43O4P, charge -2, SMILES CC(C)=CCC/C(C)=C/CC/C(C)=C/CC/C(C)=C\CCC(C)CCOP(=O)([O-])[O-]
- (GlcNAc)2 (Man)8 (PP-Dol)1 (MNXM1563773; vmhM:M01898), C25H39N5O29P5*3, charge 0, SMILES [*][C@@H]1O[C@H](COP(=O)(O)O[C@H]2[C@@H](O)[C@H]([*])O[C@@H]2COP(=O)(O)O[C@H]2[C@@H](O)[C@H]([*])O[C@@H]2COP(=O)(O)OP(=O)(O)OP(=O)(O)OC[C@H]2O[C@@H](N3C=NC4=C3N=C(N)NC4=O)[C@H](O)[C@@H]2O)[C@@H](O)[C@H]1O
- (GlcNAc)2 (Man)7 (PP-Dol)1 (MNXM1563772; vmhM:M01897), C25H39N5O29P5*3, charge 0, SMILES [*][C@@H]1O[C@H](COP(=O)(O)O[C@H]2[C@@H](O)[C@H]([*])O[C@@H]2COP(=O)(O)O[C@H]2[C@@H](O)[C@H]([*])O[C@@H]2COP(=O)(O)OP(=O)(O)OP(=O)(O)OC[C@H]2O[C@@H](N3C=NC4=C3N=C(N)NC4=O)[C@H](O)[C@@H]2O)[C@@H](O)[C@H]1O
- Dolichyl phosphate D-mannose (MNXM2667; sabiorkM:6903), C31H55O9P, charge 0, SMILES CC(C)=CCC/C(C)=C/CC/C(C)=C/CC/C(C)=C\CCC(C)CCOP(=O)(O)O[C@@H]1O[C@H](CO)[C@@H](O)[C@H](O)[C@@H]1O

The same reaction in each source database:
- VMH HMR_7276: Dolichyl phosphate D-mannose, human liver homolog + (GlcNAc)2 (Man)7 (PP-Dol)1 => dolichyl phosphate(2-) + (GlcNAc)2 (Man)8 (PP-Dol)1
